Organism: Paracidovorax citrulli (strain AAC00-1) (Acidovorax citrulli)

Member: 2-dehydro-3-deoxyphosphooctonate aldolase, gene kdsA (Aave_1326), UniProt A1TLS9, EC 2.5.1.55
  D-arabinose 5-phosphate + phosphoenolpyruvate + H2O = 3-deoxy-alpha-D-manno-2-octulosonate-8-phosphate + phosphate [RHEA:14053]
  Location: Cytoplasm
  Evidence for the pathway: by sequence model
Member: 3-deoxy-manno-octulosonate cytidylyltransferase, gene kdsB (Aave_2562), UniProt A1TQ97, EC 2.7.7.38
  3-deoxy-alpha-D-manno-oct-2-ulosonate + CTP = CMP-3-deoxy-beta-D-manno-octulosonate + diphosphate [RHEA:23448]
  Location: Cytoplasm
  Evidence for the pathway: by sequence model

Pathway: lipopolysaccharide biosynthesis (bacterial outer membrane biogenesis) in Paracidovorax citrulli (strain AAC00-1) (Acidovorax citrulli).
